Reaction: lipid A-core oligosaccharide (Brucella) [side 1] + H(+) [side 2] + ADP [side 2] + phosphate [side 2] = lipid A-core oligosaccharide (Brucella) [side 2] + ATP [side 2] + H2O [side 2]
Mass and charge balanced. Transport between compartments.
Compounds:
- lipid A-core oligosaccharide (Brucella) (MNXM1132957; metacycM:CPD2B4Q-2), C168H308N8O64P2, charge -2, SMILES CCCCCCCCCCCCCCCC(=O)O[C@H](CCCCCCCCCCCCC)CC(=O)N[C@@H]1[C@@H](NC(=O)C[C@@H](CCCCCCCCC)OC(=O)CCCCCCCCCCCCCCC)[C@H](OC[C@H]2O[C@H](OP(=O)([O-])[O-])[C@H](NC(=O)C[C@@H](CCCCCCCCC)OC(=O)CCCCCCCCCCCCCCC)[C@@H](NC(=O)C[C@H](O)CCCCCCCCCCCCC)[C@@H]2O)O[C@H](CO[C@]2(C(=O)[O-])C[C@@H](O[C@]3(C(=O)[O-])C[C@@H](O[C@@H]4O[C@H](CO)[C@@H](O)[C@H](O)[C@H]4O)[C@@H](O)[C@@H]([C@H](O)CO)O3)[C@@H](O[C@@H]3O[C@H](CO)[C@@H](O)[C@H](O[C@@H]4O[C@H](CO[C@@H]5O[C@H](CO)[C@@H](O)[C@H](O)[C@H]5[NH3+])[C@@H](O[C@@H]5O[C@H](CO[C@@H]6O[C@H](CO)[C@@H](O)[C@H](O)[C@H]6[NH3+])[C@@H](O)[C@H](O)[C@H]5[NH3+])[C@H](O)[C@H]4[NH3+])[C@@H]3O)[C@@H]([C@H](O)CO)O2)[C@H]1OP(=O)([O-])[O-]
- H(+) (MNXM1; mnx:PROTON), H, charge 1, SMILES [H+]
- ADP (MNXM40333; chebi:456216), C10H12N5O10P2, charge -3, SMILES NC1=NC=NC2=C1N=CN2[C@@H]1O[C@H](COP(=O)([O-])OP(=O)([O-])[O-])[C@@H](O)[C@H]1O
- phosphate (MNXM9; chebi:43474), HO4P, charge -2, SMILES [H]OP(=O)([O-])[O-]
- ATP (MNXM3; chebi:30616), C10H12N5O13P3, charge -4, SMILES NC1=NC=NC2=C1N=CN2[C@@H]1O[C@H](COP(=O)([O-])OP(=O)([O-])OP(=O)([O-])[O-])[C@@H](O)[C@H]1O
- H2O (WATER; mnx:WATER), H2O, charge 0, SMILES [H]O[H]

The same reaction in each source database:
- MetaCyc: lipid A-core oligosaccharide (Brucella) [inside] + ATP [inside] + H2O [inside] => lipid A-core oligosaccharide (Brucella) [outside] + ADP [inside] + phosphate [inside] + H+ [inside]

Names: ABC-type lipid A-core oligosaccharide transporter
EC numbers: 7.5.2.6 (ABC-type lipid A-core oligosaccharide transporter)
Source identifiers: MetaCyc RXN2B4Q-67
MetaNetX MNXR200608
